Relations of Homo sapiens DECR2 in HumanCyc, through Pathway Commons
These relations were computed from reaction records, so a cited paper may support only one of the underlying steps.

DECR2 controls consumption of trans-3-enoyl-CoA; trans-dec-2-enoyl-CoA(4-).
DECR2 controls production of (2E,4Z)-deca-2,4-dienoyl-CoA(4-).